One subsystem of OptFlux repository model iFap484, a genome-scale metabolic model of Faecalibacterium prausnitzii: 1 reaction and 1 gene.

reaction | equation | compartment | EC | gene rule | PMID
Salicin exchange | Salicin_C13H18O7 [boundary] ⇌ Salicin_C13H18O7 [extraorganism] | several | - | FAEPRAA2165_00657 | -

Subsystem: Salicin/Exchange